SynGO synapse annotation of Grm7
Organism: Rattus norvegicus
Type: Gene Ontology causal activity model
Rationale: A new antibody specific for the C-terminus of mGluR7 was raised and shown to react to mGluR7. EM of rat brain sections showed that mGluR7 was presynaptically localized to asymmetric synapses, though there were a few instances of postnsynaptic localization. 20/11/2017 Pim - Based on the known transmembrane topology of the protein, the "integral component of ... membrane" term was chosen.. Experimental description: Sprague-Dawley, Materials & Methods

Annotated activities:
1. activity of Grm7 [electron microscopy, immunodetection assay: PMID 8604049]
   occurs in: presynaptic membrane (part of glutamatergic synapse (part of hippocampal formation)) [PMID 8604049]

Gene products: Grm7